TP53 (tumor protein p53) (part 1 of 2)
Homo sapiens, OmniPath curated transcription factor targets

Targets, with the resources that list them (458):
- PRSS55: KEGG
- HNRNPR: ARACNe-GTEx, CollecTRI, DoRothEA, HTRI, HTRIdb; PMID 16980608
- PTPRU: DoRothEA, PAZAR, ReMap; PMID 21394211
- SLC2A4: CollecTRI, ExTRI, SIGNOR; PMID 15059920, 27692180
- GGH: CollecTRI, DoRothEA, HTRI, HTRIdb; PMID 16980608
- S100A2: CollecTRI, DoRothEA, DoRothEA-A, DoRothEA-reviews, ExTRI, NTNU.Curated, PAZAR, ReMap; PMID 10094469, 18388131, 18431400, 21394211, 22747445, 24556685
- RRM1: ARACNe-GTEx, CollecTRI, DoRothEA, DoRothEA-A, ORegAnno; PMID 15843459
- FAM20B: DoRothEA, PAZAR; PMID 21394211
- ADGRL4: DoRothEA, PAZAR; PMID 21394211
- DKK1: CollecTRI, DoRothEA, DoRothEA-reviews, ExTRI, GEREDB, RegNetwork, TFactS, TRED, TRRUST; PMID 10777218, 15229249
- AQP3: CollecTRI, DoRothEA, ExTRI, NTNU.Curated, TRRUST; PMID 11231003
- TP53I3 (tumor protein p53 inducible protein 3): CollecTRI, DoRothEA, DoRothEA-reviews, IntAct, KEGG, NTNU.Curated, RegNetwork, TFactS, TRED, TRRUST; PMID 10101800, 10321740, 12851404, 14695213, 15192123
- CLDN19: DoRothEA, PAZAR; PMID 21394211
- MSH2: CollecTRI, DoRothEA, DoRothEA-A, DoRothEA-reviews, ExTRI, HTRI, HTRIdb, RegNetwork, TRED; PMID 11350971, 8630028
- PMAIP1: CollecTRI, DoRothEA, ExTRI, JASPAR, KEGG, NTNU.Curated, PAZAR, RegNetwork, SIGNOR, TFactS, TRED, TRRUST; PMID 10807576, 14500851, 14695212, 15580300, 15598651, 15856024, 18042711, 19797274 and 6 more
- TCF7L2: CollecTRI, DoRothEA, PAZAR, TRRUST; PMID 14990988
- VEGFA: CollecTRI, DoRothEA, ExTRI, GEREDB, NTNU.Curated, RegNetwork, TFactS, TRED, TRRUST; PMID 10910082, 11559575, 11971180, 15860260, 16684540, 16835303, 20639906, 21325822 and 5 more
- COL11A1: DoRothEA, PAZAR; PMID 21394211
- PHACTR4: DoRothEA, PAZAR, ReMap; PMID 21394211
- CCNK: CollecTRI, DoRothEA, DoRothEA-A, DoRothEA-reviews, HTRI, HTRIdb, PAZAR; PMID 11988847
- NOS1AP: DoRothEA, PAZAR; PMID 21394211
- COG2: ARACNe-GTEx, DoRothEA, PAZAR; PMID 21394211
- CDKN1A: CollecTRI, DoRothEA, DoRothEA-A, DoRothEA-reviews, ExTRI, GOA, HOCOMOCO, HTRI, HTRIdb, IntAct, JASPAR, KEGG, KEGG-MEDICUS, NTNU.Curated, PAZAR, ReMap, RegNetwork, SIGNOR, TFactS, TRED, TRRUST; PMID 10029406, 10037739, 10072388, 10094833, 10101800, 10321740, 10327058, 10348346 and 372 more
- TYMS: CollecTRI, DoRothEA, ExTRI, GEREDB, PAZAR, RegNetwork, TRED, TRRUST; PMID 21351099, 9260894
- POLD2: ARACNe-GTEx, CollecTRI, DoRothEA, HTRI, HTRIdb; PMID 19861536
- BCL10 (BCL10 immune signaling adaptor): DoRothEA, PAZAR; PMID 21394211
- HSF1: CollecTRI, DoRothEA, TRRUST; PMID 20180806
- BIRC5: CollecTRI, DoRothEA, DoRothEA-A, ExTRI, HTRI, HTRIdb, RegNetwork, SIGNOR, TFactS, TRED, TRRUST; PMID 11714700, 11965534, 12235242, 15087401, 15361831, 15377848, 15657147, 16432013 and 17 more
- ZNF611: CollecTRI, DoRothEA, HTRI, HTRIdb; PMID 16980608
- ALOX5: CollecTRI, DoRothEA, ExTRI, PAZAR, TRRUST; PMID 17018618
- KCNK1: DoRothEA, PAZAR; PMID 21394211
- TCEAL1: CollecTRI, DoRothEA, DoRothEA-A, FANTOM4, HTRI, HTRIdb, TRRUST; PMID 16061257, 20421190
- CTBS: DoRothEA, PAZAR, ReMap; PMID 21394211
- CTPS1: DoRothEA, PAZAR; PMID 21394211
- MMP2: CollecTRI, DoRothEA, DoRothEA-A, DoRothEA-reviews, ExTRI, GEREDB, HTRI, HTRIdb, NTNU.Curated, PAZAR, RegNetwork, SIGNOR, TFactS, TRED, TRRUST; PMID 10029407, 11792711, 17088079, 17258390, 18980971, 19853299, 19939245, 22451655 and 2 more
- TARS2: ARACNe-GTEx, DoRothEA, PAZAR; PMID 21394211
- EPCAM: CollecTRI, DoRothEA, DoRothEA-A, ExTRI, HTRI, HTRIdb, RegNetwork, TRED; PMID 19141643
- TMEM33: ARACNe-GTEx, CollecTRI, DoRothEA, HTRI, HTRIdb; PMID 16980608
- TLR8: DoRothEA, ORegAnno; PMID 15843459
- TRIM22: CollecTRI, DoRothEA, DoRothEA-reviews, ExTRI, GEREDB, NTNU.Curated, PAZAR, RegNetwork, TFactS, TRED, TRRUST; PMID 15064739, 24183724
- SYVN1 (synoviolin 1): CollecTRI, DoRothEA, HTRI, HTRIdb; PMID 16980608
- DISP3: DoRothEA, PAZAR; PMID 21394211
- XPC: CollecTRI, DoRothEA, ExTRI, ReMap, RegNetwork, TRED, TRRUST; PMID 12242345, 12771027, 12967652, 15927209, 16357511, 22336944, 23050045
- GSTP1: CollecTRI, DoRothEA, DoRothEA-A, ExTRI, HTRI, HTRIdb, TRRUST; PMID 18505928
- NFYC: DoRothEA, PAZAR, ReMap; PMID 21394211
- CASP1: CollecTRI, DoRothEA, DoRothEA-A, DoRothEA-reviews, ExTRI, HTRI, HTRIdb, IntAct, JASPAR, RegNetwork, TFactS, TRED, TRRUST; PMID 11278253, 12459463, 15580302, 16135520, 21943362
- MKI67: CollecTRI, DoRothEA, ExTRI, GEREDB, NTNU.Curated, PAZAR, RegNetwork, TRED, TRRUST; PMID 10365096, 11713584, 14675138, 15217513, 16258956, 21611785
- JAK1: DoRothEA, PAZAR; PMID 21394211
- CCNG1: CollecTRI, DoRothEA, DoRothEA-reviews, ExTRI, KEGG, PAZAR, RegNetwork, SIGNOR, TFactS, TRED; PMID 10094833, 12642871, 14581561, 16540664, 19925028, 7957050, 9233778, 9525742 and 2 more
- RBBP5: DoRothEA, PAZAR; PMID 21394211
- BCL3: CollecTRI, DoRothEA, ExTRI, RegNetwork, TFactS, TRED, TRRUST; PMID 12808109, 24189068
- MATN1: DoRothEA, PAZAR; PMID 21394211
- FAF1: DoRothEA, PAZAR, ReMap; PMID 21394211
- RUNX3: DoRothEA, PAZAR; PMID 21394211
- S100A6: CollecTRI, DoRothEA, ExTRI, PAZAR; PMID 18714402, 21394211
- PPARGC1A: CollecTRI, DoRothEA, ExTRI, NTNU.Curated, TRRUST; PMID 19139068, 22861165
- CHUK (component of inhibitor of nuclear factor kappa B kinase complex): CollecTRI, DoRothEA, ExTRI, NTNU.Curated, RegNetwork, TRED, TRRUST; PMID 11557753, 15469934, 17434128
- CHEK2: CollecTRI, DoRothEA, ExTRI, RegNetwork, TRED, TRRUST; PMID 10531348, 15044452, 15326376, 19395378, 19435816
- CKM: CollecTRI, DoRothEA, DoRothEA-A, ExTRI, PAZAR, TRRUST; PMID 12760745, 7488858, 7605578, 7969181, 8247545, 8389468, 8710368, 9136900 and 3 more
- ADGRL2: DoRothEA, PAZAR, ReMap; PMID 21394211
- CDC25B: CollecTRI, DoRothEA, ExTRI, GEREDB, HTRI, HTRIdb; PMID 20176018, 21242964, 23160377
- PLXNA1: DoRothEA, HTRIdb, PAZAR, ReMap; PMID 18418052
- BDKRB2 (bradykinin receptor B2): CollecTRI, DoRothEA, DoRothEA-reviews, ExTRI, TRRUST; PMID 10748162, 15632413
- CDK4: ARACNe-GTEx, CollecTRI, DoRothEA, ExTRI, GEREDB, TRRUST; PMID 17196522, 17530187, 18769160, 19027820, 19771278, 22270849, 7851794, 8846917
- CREG1: DoRothEA, PAZAR; PMID 21394211
- VANGL2: DoRothEA, PAZAR; PMID 21394211
- FCAMR: DoRothEA, PAZAR; PMID 21394211
- TMEM183A: DoRothEA, PAZAR; PMID 21394211
- REV3L: CollecTRI, DoRothEA, HOCOMOCO, HTRI, HTRIdb, JASPAR, ReMap; PMID 16980608
- ADARB1: DoRothEA, ORegAnno; PMID 15843459
- EPHB2: DoRothEA, PAZAR; PMID 21394211
- FASN: CollecTRI, DoRothEA, HTRI, HTRIdb, TFactS; PMID 12734185, 19861536
- TNFRSF1B: DoRothEA, PAZAR; PMID 21394211
- DAB1: DoRothEA, HOCOMOCO, PAZAR; PMID 21394211
- BAK1: CollecTRI, DoRothEA, ExTRI, GEREDB, KEGG, KEGG-MEDICUS, PAZAR, RegNetwork, TFactS, TRED; PMID 10741712, 15033822, 15105295, 15489892, 18519674, 21233848, 22983126
- INPP5B: DoRothEA, HOCOMOCO, JASPAR, PAZAR; PMID 21394211
- MAD1L1: ARACNe-GTEx, CollecTRI, DoRothEA, ExTRI, PAZAR, ReMap, RegNetwork, TFactS, TRED, TRRUST; PMID 12876282
- NME1: ARACNe-GTEx, CollecTRI, DoRothEA, ExTRI, GEREDB, RegNetwork, TFactS, TRED, TRRUST; PMID 12669312, 16440314
- C1orf198 (chromosome 1 open reading frame 198): DoRothEA, PAZAR; PMID 21394211
- MAST2: DoRothEA, HOCOMOCO, PAZAR; PMID 21394211
- KLF2: CollecTRI, DoRothEA, ExTRI, TRRUST; PMID 20947822, 23202365
- LCE1E: DoRothEA, HOCOMOCO, PAZAR; PMID 21394211
- RPTN: DoRothEA, PAZAR; PMID 21394211
- VPS72: DoRothEA, PAZAR; PMID 21394211
- FCGR2A: DoRothEA, PAZAR; PMID 21394211
- GADD45B: KEGG-MEDICUS
- LYST: DoRothEA, PAZAR; PMID 21394211
- SCNM1: DoRothEA, PAZAR; PMID 21394211
- BGLAP (bone gamma-carboxyglutamate protein): CollecTRI, DoRothEA, ExTRI, GEREDB, TRRUST; PMID 10953326, 21964930, 22405968, 8280378, 9436028
- TP53: CollecTRI, DoRothEA, DoRothEA-reviews, ExTRI, FANTOM4, HTRI, HTRIdb, JASPAR, NTNU.Curated, ReMap, RegNetwork, TFactS, TRED, TRRUST; PMID 10072388, 10082513, 10082525, 10097112, 10101797, 10206959, 10207030, 10207051 and 292 more
- CCNA2: CollecTRI, DoRothEA, ExTRI, NTNU.Curated, RegNetwork, TRED, TRRUST; PMID 16571800, 16931621, 19671680, 21952947, 8270002, 8641461, 9275177, 9360984
- CDC7: DoRothEA, PAZAR; PMID 21394211
- THBS1: CollecTRI, DoRothEA, ExTRI, GEREDB, KEGG, RegNetwork, SIGNOR, TRED, TRRUST; PMID 10029407, 10101800, 10224095, 10719731, 12609716, 12719977, 16406676, 19826414 and 6 more
- PERP: CollecTRI, DoRothEA, DoRothEA-reviews, ExTRI, GEREDB, KEGG, RegNetwork, SIGNOR, TFactS, TRED, TRRUST; PMID 10733530, 14707288, 15856024, 17344317, 20019240, 21451571
- VPS13B: CollecTRI, DoRothEA, HTRI, HTRIdb; PMID 16980608
- IL22RA1: DoRothEA, PAZAR; PMID 21394211
- CDK2: CollecTRI, DoRothEA, ExTRI, GEREDB, TRRUST; PMID 10884347, 12732645, 15105561, 16155345, 16205645, 16942782, 17196522, 17530187 and 4 more
- HNRNPUL1: ARACNe-GTEx, CollecTRI, DoRothEA, DoRothEA-A, HTRI, HTRIdb, PAZAR, ReMap; PMID 16980608
- E2F1: CollecTRI, DoRothEA, ExTRI, GEREDB, NTNU.Curated, RegNetwork, TRED, TRRUST; PMID 11795482, 17210690, 20805247, 21715977, 22952705, 8557038
- ZNF365: DoRothEA, PAZAR, SIGNOR; PMID 23776040
- IGFBP3 (insulin like growth factor binding protein 3): CollecTRI, DoRothEA, DoRothEA-reviews, ExTRI, GEREDB, KEGG, RegNetwork, TFactS, TRED, TRRUST; PMID 10101800, 15661074, 15713654, 18084616, 20003326, 23810988, 7566179, 9525742
- CDC25C: CollecTRI, DoRothEA, DoRothEA-A, ExTRI, HTRI, HTRIdb, NTNU.Curated, PAZAR, RegNetwork, TRED; PMID 11396965, 11972334, 15574328, 16582636, 16807237, 19861536
- CR1L: DoRothEA, PAZAR; PMID 21394211
- MYC: CollecTRI, DoRothEA, DoRothEA-A, ExTRI, FANTOM4, HTRI, HTRIdb, PAZAR, RegNetwork, TRED, TRRUST; PMID 11179471, 1400626, 16107691, 16980608, 19202062, 19411072, 8479742, 8741680 and 2 more
- ARHGEF7: DoRothEA, ORegAnno; PMID 15843459
- CCND3: CollecTRI, DoRothEA, GEREDB, HTRI, HTRIdb; PMID 17530187, 19861536
- MED18: ARACNe-GTEx, DoRothEA, PAZAR; PMID 21394211
- ZC3H11B: DoRothEA, PAZAR; PMID 21394211
- TARBP1: DoRothEA, PAZAR; PMID 21394211
- ABCB1: CollecTRI, DoRothEA, ExTRI, NTNU.Curated, RegNetwork, SIGNOR, TFactS, TRED, TRRUST; PMID 10029407, 10745175, 11096091, 11172607, 11350951, 11483599, 11920581, 1346476 and 10 more
- RPS27: DoRothEA, PAZAR; PMID 21394211
- NTNG1: DoRothEA, PAZAR; PMID 21394211
- ANXA4: CollecTRI, DoRothEA, ExTRI, HTRI, HTRIdb, ReMap; PMID 21348943
- PLD5: DoRothEA, PAZAR; PMID 21394211
- NLRC4 (NLR family CARD domain containing 4): CollecTRI, DoRothEA, DoRothEA-reviews, ExTRI, RegNetwork, SIGNOR, TRED, TRRUST; PMID 15580302
- BLTP3A: CollecTRI, DoRothEA, TRRUST; PMID 18220474
- IFI16: CollecTRI, DoRothEA, DoRothEA-A, ExTRI, GEREDB, HTRI, HTRIdb, RegNetwork, TRED, TRRUST; PMID 11146555, 12925527, 15728246, 18974396
- ING1: CollecTRI, DoRothEA, ExTRI, RegNetwork, TRED, TRRUST; PMID 10554029, 10660101, 10754201, 11956069, 14522900, 16440314, 16465410, 17332334 and 1 more
- ASCC3: ARACNe-GTEx, CollecTRI, DoRothEA, DoRothEA-A, HTRI, HTRIdb, PAZAR; PMID 16980608
- MCL1: CollecTRI, DoRothEA, ExTRI, GEREDB, TRRUST; PMID 11857079, 18208354, 19411072, 19946262, 21863213
- ASH1L: DoRothEA, PAZAR; PMID 21394211
- ST6GALNAC3: DoRothEA, PAZAR; PMID 21394211
- AHDC1: DoRothEA, JASPAR, PAZAR; PMID 21394211
- TOR1AIP1: CollecTRI, DoRothEA, HTRI, HTRIdb; PMID 16980608
- CRTC3: CollecTRI, DoRothEA, HTRI, HTRIdb; PMID 16980608
- SPATA6: DoRothEA, PAZAR; PMID 21394211
- UCK2: ARACNe-GTEx, DoRothEA, PAZAR; PMID 21394211
- CDKN1B: CollecTRI, DoRothEA, ExTRI, GEREDB, KEGG, TRRUST; PMID 10516009, 14984207, 15145945, 15988033, 19235838, 19427386, 21478095
- PTP4A2: CollecTRI, DoRothEA, HTRI, HTRIdb; PMID 16980608
- SRGAP2B: DoRothEA, PAZAR; PMID 21394211
- TP73: CollecTRI, DoRothEA, DoRothEA-A, DoRothEA-reviews, ExTRI, FANTOM4, HOCOMOCO, KEGG, PAZAR, ReMap, RegNetwork, TFactS, TRED, TRRUST; PMID 11238924, 12101410, 16835297, 16990849, 17693405, 17822668, 21394211, 22952705
- TNFRSF10D (TNF receptor superfamily member 10d): CollecTRI, DoRothEA, DoRothEA-A, DoRothEA-reviews, ExTRI, HTRI, HTRIdb; PMID 16230375
- TUT4: DoRothEA, PAZAR; PMID 21394211
- AADACL4: DoRothEA, PAZAR; PMID 21394211
- PMS2: CollecTRI, DoRothEA, DoRothEA-A, DoRothEA-reviews, SIGNOR; PMID 15781865, 18431400
- MCM7: ARACNe-GTEx, CollecTRI, DoRothEA, ExTRI, GEREDB, RegNetwork, TRED, TRRUST; PMID 15899946
- MFSD2A: DoRothEA, PAZAR; PMID 21394211
- KDM4B: CollecTRI, DoRothEA, ReMap, SIGNOR; PMID 28073943
- RECQL4: CollecTRI, DoRothEA, ExTRI, GEREDB, NTNU.Curated, TRRUST; PMID 15674334
- RASAL2: DoRothEA, PAZAR; PMID 21394211
- CRYAB: CollecTRI, DoRothEA, ExTRI, SIGNOR, TRRUST; PMID 19343786, 19777343, 19799611, 21556774, 24859470
- HIVEP3 (HIVEP zinc finger 3): DoRothEA, PAZAR; PMID 21394211
- FGF2: CollecTRI, DoRothEA, GEREDB, PAZAR, SIGNOR, TRRUST; PMID 10029407, 8090761
- TMEM54: DoRothEA, PAZAR; PMID 21394211
- FANCC: CollecTRI, DoRothEA, DoRothEA-A, DoRothEA-reviews, ExTRI, GEREDB, HTRI, HTRIdb, PAZAR; PMID 9063748
- ADGRB2: CollecTRI, DoRothEA, DoRothEA-A, PAZAR, ReMap, RegNetwork, TRED; PMID 21394211
- APEX1: ARACNe-GTEx, CollecTRI, DoRothEA, ExTRI, HTRI, HTRIdb; PMID 18208837
- PRMT6: ARACNe-GTEx, DoRothEA, PAZAR; PMID 21394211
- CCN3: CollecTRI, DoRothEA, ExTRI, HTRI, HTRIdb; PMID 18418052
- CROCC: DoRothEA, PAZAR; PMID 21394211
- SIKE1: DoRothEA, PAZAR; PMID 21394211
- TAF1L: CollecTRI, DoRothEA, HTRI, HTRIdb; PMID 16980608
- WRN: CollecTRI, DoRothEA, ExTRI, PAZAR, RegNetwork, TRED, TRRUST; PMID 11427532, 9774636
- PAX5: CollecTRI, DoRothEA, PAZAR, TRRUST; PMID 21319196
- FDXR: ARACNe-GTEx, CollecTRI, DoRothEA, DoRothEA-reviews, ExTRI, RegNetwork, TFactS, TRED, TRRUST; PMID 12370809
- FUS: CollecTRI, DoRothEA, TRRUST; PMID 12364590
- SSTR2 (somatostatin receptor 2): CollecTRI, DoRothEA, RegNetwork, TRED, TRRUST; PMID 14695784
- HHAT: DoRothEA, PAZAR, ReMap; PMID 21394211
- CASZ1: DoRothEA, PAZAR, ReMap; PMID 21394211
- GPX1: CollecTRI, DoRothEA, DoRothEA-A, DoRothEA-reviews, HOCOMOCO, HTRI, HTRIdb, PAZAR; PMID 16980608
- ITFG1: CollecTRI, DoRothEA, HTRI, HTRIdb, JASPAR; PMID 16980608
- IL20: DoRothEA, PAZAR; PMID 21394211
- LMNA: DoRothEA, PAZAR, ReMap; PMID 21394211
- MSH4: DoRothEA, PAZAR; PMID 21394211
- EEIG2: DoRothEA, PAZAR; PMID 21394211
- H2BC11: CollecTRI, DoRothEA, ExTRI, HTRI, HTRIdb; PMID 16980608, 21617703
- ZNF385A: KEGG
- GTF2B: DoRothEA, PAZAR; PMID 21394211
- SCMH1: DoRothEA, PAZAR; PMID 21394211
- MUC2: CollecTRI, DoRothEA, DoRothEA-A, ExTRI, GEREDB, HTRI, HTRIdb, RegNetwork, TFactS, TRED, TRRUST; PMID 12374798
- ADA: CollecTRI, DoRothEA, DoRothEA-A, ExTRI, GEREDB, HTRI, HTRIdb, PAZAR; PMID 14647469, 16410722, 19861536
- CTDSPL2: CollecTRI, DoRothEA, HTRI, HTRIdb; PMID 16980608
- RGS7: DoRothEA, PAZAR; PMID 21394211
- FOXO3: CollecTRI, DoRothEA, ExTRI, GEREDB, TRRUST; PMID 18431742, 19299143, 19427386, 20564353
- PRC1: CollecTRI, DoRothEA, ExTRI, NTNU.Curated, TRRUST; PMID 12889596, 15531928
- DYRK3: DoRothEA, PAZAR; PMID 21394211
- GADD45A: CollecTRI, DoRothEA, DoRothEA-A, DoRothEA-reviews, ExTRI, KEGG, KEGG-MEDICUS, NTNU.Curated, PAZAR, ReMap, RegNetwork, SIGNOR, TFactS, TRED, TRRUST; PMID 10094833, 10321740, 10327059, 10435630, 10566557, 10749144, 11221850, 11420680 and 34 more
- UBE4B: DoRothEA, PAZAR; PMID 21394211
- JAG2: CollecTRI, DoRothEA, HTRI, HTRIdb; PMID 16980608
- DHRS3: CollecTRI, DoRothEA, ExTRI, JASPAR, NTNU.Curated, PAZAR, ReMap; PMID 20543567, 21394211
- LHX8: DoRothEA, PAZAR; PMID 21394211
- AIFM1 (apoptosis inducing factor mitochondria associated 1): CollecTRI, ExTRI, SIGNOR; PMID 16729031, 23506862
- SF3A3: ARACNe-GTEx, DoRothEA, PAZAR; PMID 21394211
- COX7A2L: CollecTRI, DoRothEA, HTRI, HTRIdb; PMID 16980608
- POLK: CollecTRI, ExTRI, GEREDB, KEGG, KEGG-MEDICUS; PMID 15202001
- S100B: CollecTRI, DoRothEA, DoRothEA-A, ExTRI, PAZAR, RegNetwork, TFactS, TRED, TRRUST; PMID 15178678, 20587415, 21546003
- SCO2: CollecTRI, GEREDB, SIGNOR; PMID 16843260, 20729871, 27692180
- GML: CollecTRI, DoRothEA, DoRothEA-reviews, PAZAR, RegNetwork, TFactS, TRED, TRRUST; PMID 10717525
- CYFIP2: CollecTRI, DoRothEA, ExTRI, TRRUST; PMID 15856024, 17245118
- IL19: DoRothEA, PAZAR; PMID 21394211
- HSP90AB1: ARACNe-GTEx, CollecTRI, DoRothEA, ExTRI, RegNetwork, TFactS, TRED, TRRUST; PMID 15052775, 15284248, 21478269
- SESN3: KEGG
- UBA3: CollecTRI, DoRothEA, HTRI, HTRIdb; PMID 16980608
- GDF15: CollecTRI, DoRothEA, DoRothEA-A, DoRothEA-reviews, ExTRI, HOCOMOCO, HTRI, HTRIdb, JASPAR, PAZAR, ReMap, RegNetwork, TRED, TRRUST; PMID 10618379, 10777512, 11895857, 11994274, 12011055, 12767058, 16435911, 17191121 and 5 more
- OGG1: CollecTRI, DoRothEA, DoRothEA-A, ExTRI, HTRI, HTRIdb, SIGNOR, TRRUST; PMID 16293709
- CCDC30: DoRothEA, PAZAR; PMID 21394211
- CFAP144: DoRothEA, PAZAR, ReMap; PMID 21394211
- ZDHHC5: CollecTRI, SIGNOR; PMID 28775165
- MTF2: DoRothEA, PAZAR; PMID 21394211
- BRCA2: CollecTRI, DoRothEA, ExTRI, GEREDB, NTNU.Curated, RegNetwork, TRED, TRRUST; PMID 11295099, 12591928, 18765668, 9619832
- ID1: CollecTRI, DoRothEA, ExTRI, NTNU.Curated, TRRUST; PMID 16557594, 18556654
- DUSP11: CollecTRI, DoRothEA, DoRothEA-A, ExTRI, HTRI, HTRIdb, PAZAR; PMID 19120688
- PDE4B: DoRothEA, PAZAR; PMID 21394211
- IRF2BP2: DoRothEA, PAZAR, ReMap; PMID 21394211
- PKN2 (protein kinase N2): DoRothEA, PAZAR; PMID 21394211
- SIVA1: CollecTRI, DoRothEA, ExTRI, GEREDB, KEGG, RegNetwork, TFactS, TRED, TRRUST; PMID 15105421
- IGF1R: CollecTRI, DoRothEA, ExTRI, GEREDB, NTNU.Curated, PAZAR, ReMap, RegNetwork, TRED, TRRUST; PMID 10023442, 11001824, 12089352, 12444079, 15131018, 16181796, 17014845, 17097318 and 5 more
- REEP5 (receptor accessory protein 5): CollecTRI, DoRothEA, TRRUST; PMID 8557038
- AR: CollecTRI, DoRothEA, ExTRI, GEREDB, HTRI, HTRIdb, NTNU.Curated; PMID 11504717, 17202838, 18084622, 18945670
- CACNA1E: DoRothEA, PAZAR; PMID 21394211
- TPM3: DoRothEA, PAZAR; PMID 21394211
- TIGAR: CollecTRI, DoRothEA, ExTRI, GEREDB, PAZAR, SIGNOR; PMID 20729871, 20935145, 20961644, 22782351, 23591450, 24859470, 27803158
- LIN28A: DoRothEA, PAZAR; PMID 21394211
- CELA3B: DoRothEA, PAZAR; PMID 21394211
- CDK1: CollecTRI, DoRothEA, DoRothEA-A, ExTRI, GEREDB, HTRI, HTRIdb, KEGG, NTNU.Curated, PAZAR, TRRUST; PMID 10514438, 10825186, 11032828, 11313928, 11593387, 12874009, 12889596, 16807237 and 7 more
- EGFR: CollecTRI, DoRothEA, DoRothEA-reviews, ExTRI, GEREDB, NTNU.Curated, PAZAR, ReMap, RegNetwork, SIGNOR, TFactS, TRED, TRRUST; PMID 10029407, 11546792, 11713584, 1586628, 18359760, 18391986, 18604200, 19597475 and 5 more
- GIPC2: DoRothEA, PAZAR; PMID 21394211
- HAO2: DoRothEA, PAZAR; PMID 21394211
- DENND2C: DoRothEA, PAZAR; PMID 21394211
- DCC: CollecTRI, DoRothEA, DoRothEA-A, ORegAnno, PAZAR; PMID 15843459
- PTGFRN: DoRothEA, PAZAR; PMID 21394211
- BTG2: CollecTRI, DoRothEA, DoRothEA-A, DoRothEA-reviews, ExTRI, NTNU.Curated, PAZAR, RegNetwork, TRED, TRRUST; PMID 10321740, 15741235, 16581545, 19031424, 19551855, 21394211
- DISC1 (DISC1 scaffold protein): DoRothEA, PAZAR; PMID 21394211
- RGS18: DoRothEA, PAZAR; PMID 21394211
- PCNX2: DoRothEA, PAZAR; PMID 21394211
- PLA2G2F: DoRothEA, PAZAR; PMID 21394211
- BCL2L1: CollecTRI, DoRothEA, ExTRI, GEREDB, KEGG, PAZAR, RegNetwork, TRED, TRRUST; PMID 11713302, 11713584, 12705879, 18172861, 22869582, 23519249, 9000137, 9582400 and 1 more
- CAV1: CollecTRI, DoRothEA, DoRothEA-reviews, ExTRI, GEREDB, RegNetwork, TFactS, TRED, TRRUST; PMID 10684646, 11076533, 17014845, 20610713
- ELF4: CollecTRI, DoRothEA, ExTRI, TFactS, TRRUST; PMID 20805247
- NSUN4: ARACNe-GTEx, DoRothEA, PAZAR; PMID 21394211
- DUSP1 (dual specificity phosphatase 1): CollecTRI, DoRothEA, DoRothEA-A, DoRothEA-reviews, ExTRI, HTRI, HTRIdb, KEGG, KEGG-MEDICUS, RegNetwork, TFactS, TRED, TRRUST; PMID 12890671, 15611668, 18403641, 20196119, 23149933, 8702807
- CTSD: CollecTRI, DoRothEA, DoRothEA-reviews, ExTRI, RegNetwork, SIGNOR, TRED, TRRUST; PMID 10029407, 11865007
